AT-rich interactive domain 1A (ARID1A) chromatin remodeling abnormalities in ovarian clear cell carcinoma (OCCC)
Current Position of the Molecular Therapeutic Targets for Ovarian Clear Cell Carcinoma: A Literature Review. Tsukuru Amano, et al. Healthcare (Basel). 2019 Sep;7(3):94. PMC6787681, Figure 4

AT-rich interactive domain 1A (ARID1A) chromatin remodeling abnormalities in ovarian clear cell carcinoma (OCCC). ARID1A (green), a member of the switch/sucrose nonfermentable (SWI/SNF) complex (blue), works as a tumor suppressor through chromatin remodeling, DNA repair, and Myc inhibition. It also plays a role in the phosphoinositide 3-kinase/AKT/mammalian target of rapamycin (PI3K/AKT/mTOR) pathway (red). ARID1A mutations are characteristic and frequent in OCCC, indicating its potential as an effective therapeutic target. Inhibitors of enhancer of zeste homolog 2 (EZH2) and bromodomain and extra-terminal domain protein (BET) induced synthetic lethality in ARID1A-mutated OCCC tumors via PI3K/AKT signaling (green). CDK1A: cyclin-dependent kinase inhibitor 1A.

Possible Homo sapiens genes, matched automatically to the figure's text: ARID1A, EZH2, MYC, MTOR, CDKN1A
